Organism: Mus musculus
Source: TRRUST v2
Content: regulatory links found by sentence-based text mining and checked by hand

Activated targets (1):
- Ihh (Indian hedgehog): PMID 15183720

Transcription factor: Aes (TLE family member 5, transcriptional modulator)
